Reaction: D-glyceraldehyde 3-phosphate (MNXM1372045) = D-ribulose 5-phosphate (MNXM145)
Not balanced or not checked.
Compounds:
- D-glyceraldehyde 3-phosphate (MNXM1372045; chebi:59776), C3H5O6P, charge -2, SMILES O=C[C@H](O)COP(=O)([O-])[O-]
- D-ribulose 5-phosphate (MNXM145; chebi:58121), C5H9O8P, charge -2, SMILES O=C(CO)[C@H](O)[C@H](O)COP(=O)([O-])[O-]

The same reaction in each source database:
- MetaCyc: D-glyceraldehyde 3-phosphate = D-ribulose 5-phosphate
- ModelSEED: Glyceraldehyde3-phosphate = D-Ribulose5-phosphate

Names: RXN-2785.c

Source identifiers: MetaCyc RXN-2785, ModelSEED rxn23807
MetaNetX MNXR121635
